CD81: innate immunity interactions
Curated in InnateDB. Organism: Homo sapiens.

- CD14 physically associates with CD81 (physical association; CD14 DNA). fluorescent resonance energy transfer, monocyte, PMID 11745332